Reaction class: C1a-C1b:*-Z:C1b-C1b; C5a-C1c:O5a+*-*+N1a:C1b+C6a-C1b+C6a
KEGG reaction class RC01209 (atom-type changes at the reaction centre, the different atoms and the matched atoms)

## Substrate-product pairs
- 2-Oxobutanoate / L-Selenomethionine
- 2-Oxobutanoate / L-Selenocystathionine

## Reactions
- L-Selenomethionine + H2O <=> Methaneselenol + Ammonia + 2-Oxobutanoate (R04770)
- L-Selenocystathionine + H2O <=> L-Selenocysteine + Ammonia + 2-Oxobutanoate (R04930)

## Orthologs
- cystathionine gamma-lyase [EC:4.4.1.1] (K01758)
- methionine-gamma-lyase [EC:4.4.1.11] (K01761)
